SLC30 zinc transporter family
Class: transporter

Members:
1. Zinc transporter 1: SLC30A1 (solute carrier family 30 member 1)
2. Zinc transporter 2: SLC30A2 (solute carrier family 30 member 2)
3. Zinc transporter 3: SLC30A3 (solute carrier family 30 member 3)
4. Zinc transporter 4: SLC30A4 (solute carrier family 30 member 4)
5. Zinc transporter 5: SLC30A5 (solute carrier family 30 member 5)
6. Zinc transporter 6: SLC30A6 (solute carrier family 30 member 6)
7. Zinc transporter 7: SLC30A7 (solute carrier family 30 member 7)
8. Zinc transporter 8: SLC30A8 (solute carrier family 30 member 8)
9. Zinc transporter 9: SLC30A9 (solute carrier family 30 member 9)
10. Zinc transporter 10: SLC30A10 (solute carrier family 30 member 10)